Lipopolysaccharide core heptosyltransferase rfaQ (rfaQ, b3632, UniProt P25742)

Organism: Escherichia coli K-12 MG1655
EC: 2.4.99.25
General function: Involved in transferase activity, transferring glycosyl groups
Specific function: Catalyzes heptose transfer to the lipopolysaccharide core. It transfers a heptose, called heptose(III), to the heptose(II) of the inner core

Pathways
Lipopolysaccharide biosynthesis (PW000831); lipopolysaccharide biosynthesis II (PW001905); lipopolysaccharide biosynthesis III (PW002059); Lipopolysaccharide biosynthesis (ec00540)

Metabolites
ADP; ADP-L-glycero-beta-D-manno-heptose; ADP-L-Glycero-D-manno-heptose; glucosyl-(heptosyl)2-Kdo2-lipid A-phosphate; glucosyl-(heptosyl)3-Kdo2-lipid A-phosphate; Glucosyl-heptosyl2-KDO2-lipid A-phosphate; Glucosyl-heptosyl3-KDO2-lipid A-phosphate; Heptosyl-phospho-heptosyl-heptosyl-kdo2-lipidA; Hydrogen ion; Phospho-heptosyl-heptosyl-kdo2-lipidA

Gene Ontology
Function: catalytic activity; transferase activity
Process: metabolic process

References
PMID 9278503, PMID 1447141, PMID 16738553, PMID 1732225, PMID 8041620